Compound: D-Bornesitol
KEGG compound C03659
Also called: (-)-Bornesitol; 1-O-Methyl-myo-inositol; 1D-1-O-Methyl-myo-inositol

## Properties
Formula: C7H14O6
Exact mass: 194.0790
Mol weight: 194.18

## Reactions
S-Adenosyl-L-methionine + myo-Inositol <=> S-Adenosyl-L-homocysteine + D-Bornesitol (R01188, EC 2.1.1.40)

## Pathways
Inositol phosphate metabolism (map00562)

## Comment
formerly called "3-O-Methyl-myo-inositol" on old nomenclature system of numbering

## Cross-references
PubChem: 6437
ChEBI: 18427
KNApSAcK: C00048928
NIKKAJI: J13.105I
